MNXR160545: PEtransport

Reaction: Phosphatidyl ethanolamine(plasmodium,C16:0,C18:2) [side 1] = Phosphatidyl ethanolamine(plasmodium,C16:0,C18:2) [side 2]
Mass and charge balanced. Transport between compartments.
Compounds:
- Phosphatidyl ethanolamine(plasmodium,C16:0,C18:2) (MNXM1093924; biggM:pe_pf_16_0_18_2)

The same reaction in each source database:
- BiGG PEt_16_0_18_2 (PEtransport): Phosphatidyl ethanolamine(plasmodium,C16:0,C18:2) [cytosol] = Phosphatidyl ethanolamine(plasmodium,C16:0,C18:2) [endoplasmic reticulum]
